Data on one enzyme class from the literature (BRENDA)
Reaction: L-Dopa + O2 = 4-(L-alanin-3-yl)-2-hydroxy-cis,cis-muconate 6-semialdehyde

Saito, K.; Komamine, A. Biosynthesis of stizolobinic acid and stizolobic acid in higher plants (1978), Eur. J. Biochem., 82, 385-392.
Organisms: Stizolobium hassjoo
Natural substrates and products: 3,4-dihydroxy-L-phenylalanine + O2 -> 4-(L-alanin-3-yl)-2-hydroxy-cis,cis-muconate 6-semialdehyde
Substrates and products: 3,4-dihydroxy-L-phenylalanine + O2 -> 4-(L-alanin-3-yl)-2-hydroxy-cis,cis-muconate 6-semialdehyde (product: undergoes ring closure and oxidation to stizolobate with NAD(P)+ as acceptor); 4-(L-alanin-3-yl)-2-hydroxy-cis,cis-muconate 6-semialdehyde + NADP+ <=> stizolobate + NADPH + H+
Cofactors: NAD+ (required for reaction, less efficient than NADP+); NADP+ (required for reaction)
Metals and ions: Zn2+ (activation)
Inhibitors (-): 8-Hydroxyquinoline-5-sulfonate (90% inhibition at 0.1 mM); Al3+ (95% inhibition at 0.1 mM); alpha,alpha'-dipyridyl; Co2+ (65% inhibition at 0.1 mM); Cu2+ (85% inhibition at 0.1 mM); Fe2+ (85% inhibition at 0.1 mM); Fe3+ (90% inhibition at 0.1 mM); glutathione (55% inhibition at 0.1 mM); iodoacetate (55% inhibition at 0.1 mM); KCN; Mg2+ (65% inhibition at 0.1 mM); Mn2+ (95% inhibition at 0.1 mM); Mo6+ (65% inhibition at 0.1 mM); N-ethylmaleimide (45% inhibition at 0.1 mM); Neocuproine (55% inhibition at 0.1 mM); o-phenanthroline (85% inhibition at 0.1 mM); p-chloromercuribenzoate (80% inhibition at 0.1 mM); Salicylaldoxime (60% inhibition at 0.1 mM)
KM: 0.00022 mM for NADP+; 1.39 mM for 3,4-dihydroxyphenylalanine
Specific activity: 0.06 µmol/min/mg
Source tissue: seedling (etiolated)
Molecular weight: 45000 Da (gel filtration)
pH optimum: 7.4
Stability: DTT stabilizes
Storage: -20°C, 0.1 mM DTT, stable for 3 months; 30°C, half-life of 3-5 h

Saito, K.; Komamine, A. Biosynthesis of stizolobinic acid and stizolobic acid in higher plants. An enzyme system(s) catalyzing the conversion of dihydroxyphenylalanine into stizolobinic acid and stizolobic acid from etiolated seedlings of Stizolobium hassjoo (1976), Eur. J. Biochem., 68, 237-243.
Organisms: Stizolobium hassjoo
Natural substrates and products: 3,4-dihydroxy-L-phenylalanine + O2 -> 4-(L-alanin-3-yl)-2-hydroxy-cis,cis-muconate 6-semialdehyde
Substrates and products: 3,4-dihydroxy-L-phenylalanine + O2 -> 4-(L-alanin-3-yl)-2-hydroxy-cis,cis-muconate 6-semialdehyde (product: undergoes ring closure and oxidation to stizolobate with NAD(P)+ as acceptor)
Cofactors: NAD+ (required for reaction, less efficient than NADP+); NADP+ (required for reaction)
Source tissue: seedling (etiolated)
pH optimum: 7.4
Storage: storage under nitrogen stabilizes

Enzyme: EC 1.13.11.29: stizolobate synthase.
Class: Oxidoreductases > Acting on single donors with incorporation of molecular oxygen (oxygenases) > With incorporation of two atoms of oxygen
KEGG pathways: Betalain biosynthesis; Biosynthesis of secondary metabolites; Tyrosine metabolism
MetaCyc pathways: betalamic acid biosynthesis